Text mining of the figure suggests these Homo sapiens genes: CCA1

Caption: Proposed model of the interaction between the Arabidopsis circadian clock and N-assimilatory pathway. Arrows indicate influences that affect the function of the two processes. The black arrow labeled “Clock regulation of N-assimilation” illustrates that clock function would affect N-assimilation. This influence is at least partly due to the direct regulatory role of CCA1 on N-assimilation. The gray arrow labeled “N-nutrient input” illustrates that N-assimilation would influence clock function through downstream metabolites such as Glu, Gln, and possibly other N-metabolites.
Paper: Systems approach identifies an organic nitrogen-responsive gene network that is regulated by the master clock control gene CCA1. Rodrigo A. Gutiérrez, et al. Proc Natl Acad Sci U S A. 2008 Mar 25;105(12):4939-4944. PMC2290744, F4
Pathway figure: Proposed model of the interaction between the Arabidopsis circadian clock and N-assimilatory pathway
